Possible Homo sapiens genes, matched automatically to the figure's text: BIRC3, BIRC2, RELB, OTUD7B, MAPK9, TNFRSF13C, CD40, TNFSF13B, TRAF3, TRAF3IP2, MAPK8, MAP3K1, TRAF6, TRAF2, MAPK10

Caption: Ubiquitination in B cell activation. In B cells, the non-canonical NF-κB pathway mediated by two TNF receptor superfamily members, CD40 and BAFF receptor (BAFFR) is regulated by ubiquitination. Upon activation of CD40 or BAFFR, TRAF2/6 promotes activation of cIAP1-cIAP2, which in turn mediates Lys 48-linked ubiquitination and degradation of TRAF3. Degradation of TRAF3 results in stabilization of NIK. Active NIK phosphorylates and activates IKKα, which in turn phosphorylates the NF-κB subunit p100 (a precursor of p52). Phosphorylation-induced ubiquitination of p100 induces processing by the proteasome. This releases the mature p52 subunit, which associates with REL-B to promote expression of genes required for B cell survival, maturation and activation. Degradation of TRAF3 results in cytosolic translocation of a signaling complex containing the MAPK kinase kinase MEKK1. MEKK1 then activates JNK. An additional layer of regulation is provided by the E3 ligase ACT1 as well as the DUB OTUD7B. E3 ligases are indicated in red, DUBs in purple, and transcription factors in green (see color version of this figure at www.tandfonline.com/ibmg).
Paper: Ubiquitin enzymes in the regulation of immune responses. Petra Ebner, et al. Crit Rev Biochem Mol Biol. 2017 Jul 4;52(4):425-460. PMC5490640, Figure 5
Pathway figure: Ubiquitination in B cell activation
